Estrogen signaling as a bridge between the nucleus and mitochondria in cardiovascular diseases
Estrogen signaling as a bridge between the nucleus and mitochondria in cardiovascular diseases. Emanuel Guajardo-Correa, et al. Front Cell Dev Biol. 2022;10:968373. PMC9516331, F1

Genomic and non-genomic estrogen signaling. In the genomic pathway, estrogens diffuse across the plasma membrane and bind to estrogen receptors (ER). ERs heterodimerize and translocate to the nucleus, inducing the transcription of estrogen response element-associated genes. The non-genomic pathway is characterized by a rapid response, which modulates cellular enzyme activity and thus, directly affects cell function. In this pathway, estrogens bind to ERs associated to caveolae, mainly modulating endothelial nitric oxide synthase (eNOS) activity. They also can bind to G-protein coupled estrogen receptor (GPER) located at the plasma membrane or endoplasmic reticulum, to regulate signaling through eNOS, protein kinase A (PKA), and extracellular signal-regulated kinases (ERK), also known as mitogen-activated protein kinases (MAPK).

Automatic matches of the figure's words to Homo sapiens gene names (unchecked): PRKAR1A, PRKAR1B, PRKAR2A, PRKAR2B, PRKACA, PRKACB, PRKACG, NOS3, ENO4, EPHB2, MAPK1, MAPK3, GPER1
